Organism: Homo sapiens
Type: enzyme
EC: 1.14.18.5, 1.14.19.17
Location: Endoplasmic reticulum membrane; Multi-pass membrane protein
General function: Involved in oxidoreductase activity
Specific function: Bifunctional enzyme which acts as both a sphingolipid delta(4)-desaturase and a sphingolipid C4-hydroxylase
Domains: FA_desaturase (PF00487), Lipid_DES (PF08557)

Pathways
Fabry disease (SMP00525); Gaucher Disease (SMP00349); Globoid Cell Leukodystrophy (SMP00348); Krabbe disease (SMP00526); Metachromatic Leukodystrophy (MLD) (SMP00347); Starch and sucrose metabolism (map00500)

Associated metabolites
Dihydroceramide

Gene Ontology
Component: cell part; integral to membrane; intrinsic to membrane; membrane part
Function: oxidoreductase activity, acting on paired donors, with incorporation or reduction of molecular oxygen; oxidoreductase activity; catalytic activity
Process: metabolic process; primary metabolic process; carboxylic acid metabolic process; lipid metabolic process; oxidation reduction; fatty acid biosynthetic process; fatty acid metabolic process; monocarboxylic acid metabolic process; oxoacid metabolic process; organic acid metabolic process; cellular metabolic process

References
PMID 15489334, PMID 12508121, PMID 15063729

Protein: Sphingolipid delta(4)-desaturase/C4-hydroxylase DES2 (gene DEGS2, UniProt Q6QHC5, HMDBP07414, locus 14q32.2); also called Degenerative spermatocyte homolog 2